Candidate Mus musculus genes, from OCR of the figure and alias matching: Lif, Osm, Cntf, Cntfr, Osmr

Caption: Receptor complexes sharing gp130 as a signal transducer. IL-6, when bound to either a membrane-anchored or soluble form of its receptor (IL-6R or sIL-6R), induces the formation of gp130/gp130 homodimer. Heterodimer of LIFR and gp130 is induced by the CNTF-CNTFR complex, CNTF-sCNTFR complex, LIF, OSM or CT-1. OSM also induces another heterodimer composed of OSM-specific receptor (OSMR) and 130. The IL-11-IL-11R and IL-11-sIL-11R complex is considered to induce gp130/gp130 homodimer.
Paper: Cytokines and their receptors in cardiovascular diseases — role of gp130 signalling pathway in cardiac myocyte growth and maintenance. K Yamauchi-Takihara, et al. Int J Exp Pathol. 2000 Feb;81(1):1-16. PMC2517789, F1
Pathway figure: Cytokines and their receptors in cardiovascular diseases
